Reaction: D-glucose + tulipalin B = 6-tuliposide B
Mass and charge balanced.
Compounds:
- D-glucose (MNXM1364061; chebi:4167), C6H12O6, charge 0, SMILES OC[C@H]1OC(O)[C@H](O)[C@@H](O)[C@@H]1O
- tulipalin B (MNXM730181; chebi:87123), C5H6O3, charge 0, SMILES C=C1C(=O)OC[C@@H]1O
- 6-tuliposide B (MNXM151507; chebi:87124), C11H18O9, charge 0, SMILES C=C(C(=O)OC[C@H]1OC(O)[C@H](O)[C@@H](O)[C@@H]1O)[C@H](O)CO

The same reaction in each source database:
- Rhea: 6-tuliposide B = tulipalin B + D-glucose

Names: tuliposide B-converting enzyme
EC numbers: 4.2.99.23 (tuliposide B-converting enzyme)
Source identifiers: Rhea 38655
MetaNetX MNXR167500
